# Actr2
Organism: Mus musculus
Protein name: Actin-related protein 2

Receptors in cell-cell communication lists:
1. Adrb2 (Beta-2 adrenergic receptor): listed by LIANA mouse consensus, OmniPath ligrecextra; PMID 32196115
2. Ldlr (Low-density lipoprotein receptor): listed by LIANA mouse consensus, OmniPath ligrecextra; PMID 32196115
3. Lrp2 (Low-density lipoprotein receptor-related protein 2): listed by LIANA mouse consensus